EC 1.8.1.8: protein-disulfide reductase (BRENDA) (part 2 of 2)

Protein in Triticum aestivum / Vicia faba: studied in [Hatch 1960]
Substrates and products in Triticum aestivum / Vicia faba: NAD(P)H + protein disulfide -> NAD(P)+ + protein dithiol [Hatch 1960]
Source tissue in Triticum aestivum / Vicia faba: seed [Hatch 1960]; shoot [Hatch 1960]
Storage in Triticum aestivum / Vicia faba: -15°C, 8 weeks, stable [Hatch 1960]

Protein in Saccharolobus solfataricus: studied in [Ladenstein 2006]
Substrates and products in Saccharolobus solfataricus: insulin disulfide + ? -> ? [Ladenstein 2006]
Molecular weight in Saccharolobus solfataricus: 25000 Da (SDS-PAGE) [Ladenstein 2006]
Names used in Saccharolobus solfataricus: PDO [Ladenstein 2006]; protein disulfide oxidoreductase [Ladenstein 2006]

Protein in Methanosarcina acetivorans DSM 2834: MA_1658 (Q8TQ93) [Yenugudhati 2016]
Substrates and products in Methanosarcina acetivorans DSM 2834: coenzyme M disulfide + 5,5'-dithiobis(2-nitrobenzoic acid) -> 2 coenzyme M + thionitrobenzoate [Yenugudhati 2016]; coenzyme M disulfide + glutathione disulfide -> 2 coenzyme M + glutathione [Yenugudhati 2016]; insulin disulfide + 2 coenzyme A -> insulin + coenzyme A disulfide [Yenugudhati 2016]; insulin disulfide + 2 coenzyme M -> insulin + coenzyme M disulfide [Yenugudhati 2016]

Protein in Avena sativa: studied in [Hatch 1960]
Substrates and products in Avena sativa: NAD(P)H + protein disulfide -> NAD(P)+ + protein dithiol [Hatch 1960]
Source tissue in Avena sativa: seed [Hatch 1960]
Storage in Avena sativa: -15°C, 8 weeks, stable [Hatch 1960]

Protein in Thermus thermophilus HB27 / ATCC BAA-163 / DSM 7039: TT_C0486 (Q72KI9) [Pedone 2014]
Substrates and products in Thermus thermophilus HB27 / ATCC BAA-163 / DSM 7039: insulin disulfide + dithiothreitol -> insulin + dithiothreitol disulfide [Pedone 2014]; in a hybrid redox couple with Sulfolobus solfataricus thioredoxin reductase, thioredoxin reductase is able to reduce PDO in a concentration dependent manner with a calculated KM value of 34.72 microM [Pedone 2014]

Protein in Mycobacterium tuberculosis Rv3219: studied in [Garg 2007]
Substrates and products in Mycobacterium tuberculosis Rv3219: insulin disulfide + ? -> ? [Garg 2007]

Protein in Pyrococcus horikoshii OT-3: PH1130 (O58857) [Kuroita 2007]

References:
[Hatch 1960] Hatch, M.D.; Turner, J.F. A protein disulfide reductase from pea seeds (1960), Biochem. J., 76, 556-562.
[Garg 2007] Garg, S.K.; Suhail Alam, M.; Soni, V.; Radha Kishan, K.V.; Agrawal, P. Characterization of Mycobacterium tuberculosis WhiB1/Rv3219 as a protein disulfide reductase (2007), Protein Expr. Purif., 52, 422-432.
[Ladenstein 2006] Ladenstein, R.; Ren, B. Protein disulfides and protein disulfide oxidoreductases in hyperthermophiles (2006), FEBS J., 273, 4170-4185.
[Kuroita 2007] Kuroita, T.; Kanno, T.; Kawai, A.; Kawakami, B.; Oka, M.; Endo, Y.; Tozawa, Y. Functional similarities of a thermostable protein-disulfide oxidoreductase identified in the archaeon Pyrococcus horikoshii to bacterial DsbA enzymes (2007), Extremophiles, 11, 85-94.
[Yenugudhati 2016] Yenugudhati, D.; Prakash, D.; Kumar, A.K.; Kumar, R.S.; Yennawar, N.H.; Yennawar, H.P.; Ferry, J.G. Structural and biochemical characterizations of methanoredoxin from Methanosarcina acetivorans, a glutaredoxin-like enzyme with coenzyme M-dependent protein disulfide reductase activity (2016), Biochemistry, 55, 313-321 .
[Pedone 2014] Pedone, E.; Fiorentino, G.; Pirone, L.; Contursi, P.; Bartolucci, S.; Limauro, D. Functional and structural characterization of protein disulfide oxidoreductase from Thermus thermophilus HB27 (2014), Extremophiles, 18, 723-731 .